Curated chemical-gene interactions, Comparative Toxicogenomics Database
Organism: Canis lupus familiaris

Interactions in context:
- [the compound co-treated with Atropine] inhibits the reaction [Sarin results in decreased activity of ACHE protein] (PMID 16915560)
- [the compound co-treated with Atropine] inhibits the reaction [Soman results in decreased activity of ACHE protein] (PMID 16915560)
- [the compound co-treated with Atropine] inhibits the reaction [VX-agent results in decreased activity of ACHE protein] (PMID 16915560)

Compound: Obidoxime Chloride (MeSH D009768)
